Automatic matches of the figure's words to Homo sapiens gene names (unchecked): ALDH1A3, AGO2, MTOR

Caption: Schematic diagram for the mechanisms of circCYP24A1 functioning as a miRNA sponge to promote DTX resistance in PCa through circCYP24A1/miR-1301-3p/ALDH1A3/PI3K/AKT/mTOR signaling pathway
Paper: circCYP24A1 promotes Docetaxel resistance in prostate Cancer by Upregulating ALDH1A3. Haoli Yin, et al. Biomark Res. 2022;10:48. PMC9277795, F8
Pathway figure: circCYP24A1 promotes Docetaxel resistance in prostate Cancer by Upregulating ALDH1A3
